Methylglyoxal degradation in Xanthomonas campestris pv. campestris (strain ATCC 33913 / DSM 3586 / NCPPB 528 / LMG 568 / P 25)

Class: Secondary metabolite metabolism

Sub-pathway: (R)-lactate from methylglyoxal
Step 2 of 2: Hydroxyacylglutathione hydrolase, gene gloB (XCC0985), UniProt Q8PBY0, EC 3.1.2.6
  an S-(2-hydroxyacyl)glutathione + H2O = a 2-hydroxy carboxylate + glutathione + H(+) [RHEA:21864]
  Cofactors: Zn(2+)
  Evidence for the pathway: by sequence model
